Glutamine synthetase (gene GLUL, UniProt P15103, BMDBP00148)

Organism: Bos taurus
Type: enzyme
EC: 6.3.1.2, 2.3.1.225
General function: Amino acid transport and metabolism
Specific function: Glutamine synthetase that catalyzes the ATP-dependent conversion of glutamate and ammonia to glutamine (By similarity). Its role depends on tissue localization: in the brain, it regulates the levels of toxic ammonia and converts neurotoxic glutamate to harmless glutamine, whereas in the liver, it is one of the enzymes responsible for the removal of ammonia (By similarity). Essential for proliferation of fetal skin fibroblasts. Independently of its glutamine synthetase activity, required for endothelial cell migration during vascular development: acts by regulating membrane localization and activation of the GTPase RHOJ, possibly by promoting RHOJ palmitoylation. May act as a palmitoyltransferase for RHOJ: able to autopalmitoylate and then transfer the palmitoyl group to RHOJ (By similarity).

Associated metabolites
L-Glutamic acid; L-Glutamine; ADP; Phosphate